YNCM0027W (SGD:S000006644)
GO-CAM causal activity model. Organism: Saccharomyces cerevisiae S288C.

Annotated activities:
- YNCM0027W acts in translational elongation [PMID 9023104]
- YNCM0027W has triplet codon-amino acid adaptor activity [PMID 9023104]
Other statements:
- YNCM0027W (located in cytosol) [PMID 9023104]